Organism: Ehrlichia sennetsu (strain ATCC VR-367 / Miyayama) (Neorickettsia sennetsu)

Sub-pathway: heme O from protoheme
Step 1 of 1: Protoheme IX farnesyltransferase, gene ctaB (NSE_0623), UniProt Q2GDE4, EC 2.5.1.141
  heme b + (2E,6E)-farnesyl diphosphate + H2O = Fe(II)-heme o + diphosphate [RHEA:28070]
  Location: Cell inner membrane; Multi-pass membrane protein
  Evidence for the pathway: by sequence model

Pathway: heme O biosynthesis (porphyrin-containing compound metabolism) in Ehrlichia sennetsu (strain ATCC VR-367 / Miyayama) (Neorickettsia sennetsu).
